A KEGG module

Reaction steps:
(1) 5-Phospho-alpha-D-ribose 1-diphosphate => 1-(5-Phospho-D-ribosyl)-ATP. 1-(5-Phospho-D-ribosyl)-ATP + Diphosphate <=> ATP + 5-Phospho-alpha-D-ribose 1-diphosphate (R01071, EC 2.4.2.17); catalysed by ATP phosphoribosyltransferase (hisG, K00765), ATP phosphoribosyltransferase regulatory subunit (hisZ, K02502). Genes: budding yeast HIS1; Arabidopsis ATP-PRT2, ATP-PRT1; E. coli hisG.
(2) 1-(5-Phospho-D-ribosyl)-ATP => Phosphoribosyl-AMP. 1-(5-Phospho-D-ribosyl)-ATP + H2O <=> Phosphoribosyl-AMP + Diphosphate (R04035, EC 3.6.1.31); catalysed by phosphoribosyl-ATP pyrophosphohydrolase (hisE, K01523), phosphoribosyl-AMP cyclohydrolase / phosphoribosyl-ATP pyrophosphohydrolase (hisIE, K11755), phosphoribosyl-ATP pyrophosphohydrolase / phosphoribosyl-AMP cyclohydrolase / histidinol dehydrogenase (HIS4, K14152). Genes: budding yeast HIS4; Arabidopsis AT-IE; E. coli hisI.
(3) Phosphoribosyl-AMP => 5-(5-Phospho-D-ribosylaminoformimino)-1-(5-phosphoribosyl)-imidazole-4-carboxamide. Phosphoribosyl-AMP + H2O <=> 5-(5-Phospho-D-ribosylaminoformimino)-1-(5-phosphoribosyl)-imidazole-4-carboxamide (R04037, EC 3.5.4.19); catalysed by phosphoribosyl-AMP cyclohydrolase (hisI, K01496), phosphoribosyl-AMP cyclohydrolase / phosphoribosyl-ATP pyrophosphohydrolase (hisIE, K11755), phosphoribosyl-ATP pyrophosphohydrolase / phosphoribosyl-AMP cyclohydrolase / histidinol dehydrogenase (HIS4, K14152). Genes: budding yeast HIS4; Arabidopsis AT-IE; E. coli hisI.
(4) 5-(5-Phospho-D-ribosylaminoformimino)-1-(5-phosphoribosyl)-imidazole-4-carboxamide => N-(5'-Phospho-D-1'-ribulosylformimino)-5-amino-1-(5''-phospho-D-ribosyl)-4-imidazolecarboxamide. 5-(5-Phospho-D-ribosylaminoformimino)-1-(5-phosphoribosyl)-imidazole-4-carboxamide <=> N-(5'-Phospho-D-1'-ribulosylformimino)-5-amino-1-(5''-phospho-D-ribosyl)-4-imidazolecarboxamide (R04640, EC 5.3.1.16); catalysed by phosphoribosylformimino-5-aminoimidazole carboxamide ribotide isomerase (hisA, K01814), phosphoribosyl isomerase A (priA, K24017). Genes: budding yeast HIS6; Arabidopsis APG10; E. coli hisA.
(5) N-(5'-Phospho-D-1'-ribulosylformimino)-5-amino-1-(5''-phospho-D-ribosyl)-4-imidazolecarboxamide => D-erythro-1-(Imidazol-4-yl)glycerol 3-phosphate. N-(5'-Phospho-D-1'-ribulosylformimino)-5-amino-1-(5''-phospho-D-ribosyl)-4-imidazolecarboxamide + L-Glutamine <=> D-erythro-1-(Imidazol-4-yl)glycerol 3-phosphate + 1-(5'-Phosphoribosyl)-5-amino-4-imidazolecarboxamide + L-Glutamate (R04558, EC 4.3.2.10); catalysed by imidazole glycerol-phosphate synthase (HIS7, K01663), imidazole glycerol-phosphate synthase subunit HisF (hisF, K02500), imidazole glycerol-phosphate synthase subunit HisH (hisH, K02501). Genes: budding yeast HIS7; Arabidopsis AT-HF; E. coli hisF, hisH.
(6) D-erythro-1-(Imidazol-4-yl)glycerol 3-phosphate => 3-(Imidazol-4-yl)-2-oxopropyl phosphate. D-erythro-1-(Imidazol-4-yl)glycerol 3-phosphate <=> 3-(Imidazol-4-yl)-2-oxopropyl phosphate + H2O (R03457, EC 4.2.1.19); catalysed by imidazoleglycerol-phosphate dehydratase / histidinol-phosphatase (hisB, K01089), imidazoleglycerol-phosphate dehydratase (hisB, K01693). Genes: budding yeast HIS3; Arabidopsis IGPD, HISN5B; E. coli hisB.
(7) 3-(Imidazol-4-yl)-2-oxopropyl phosphate => L-Histidinol phosphate. L-Histidinol phosphate + 2-Oxoglutarate <=> 3-(Imidazol-4-yl)-2-oxopropyl phosphate + L-Glutamate (R03243, EC 2.6.1.9); catalysed by histidinol-phosphate aminotransferase (hisC, K00817). Genes: budding yeast HIS5; Arabidopsis HISN6B, HPA1; E. coli hisC.
(8) L-Histidinol phosphate => L-Histidinol. L-Histidinol phosphate + H2O <=> L-Histidinol + Orthophosphate (R03013, EC 3.1.3.15); catalysed by imidazoleglycerol-phosphate dehydratase / histidinol-phosphatase (hisB, K01089), histidinol-phosphatase (PHP family) (hisK, hisJ, K04486), histidinol-phosphatase (hisN, K05602), inositol-phosphate phosphatase / L-galactose 1-phosphate phosphatase / histidinol-phosphatase (IMPL2, K18649), histidinol-phosphatase (K28842). Genes: budding yeast HIS2; Arabidopsis IMPL2; E. coli hisB.
(9) L-Histidinol => L-Histidinal. L-Histidinol + NAD+ <=> L-Histidinal + NADH + H+ (R03012, EC 1.1.1.23); catalysed by histidinol dehydrogenase (hisD, K00013), phosphoribosyl-ATP pyrophosphohydrolase / phosphoribosyl-AMP cyclohydrolase / histidinol dehydrogenase (HIS4, K14152). Genes: budding yeast HIS4; Arabidopsis HDH; E. coli hisD.
(10) L-Histidinal => L-Histidine. L-Histidinal + H2O + NAD+ <=> L-Histidine + NADH + H+ (R01163, EC 1.1.1.23); catalysed by histidinol dehydrogenase (hisD, K00013), phosphoribosyl-ATP pyrophosphohydrolase / phosphoribosyl-AMP cyclohydrolase / histidinol dehydrogenase (HIS4, K14152). Genes: budding yeast HIS4; Arabidopsis HDH; E. coli hisD.

Required orthologs, block by block:
(1) complex of ATP phosphoribosyltransferase (hisG, K00765) + optionally ATP phosphoribosyltransferase regulatory subunit (hisZ, K02502)
(2) [phosphoribosyl-ATP pyrophosphohydrolase (hisE, K01523), then phosphoribosyl-AMP cyclohydrolase (hisI, K01496)] or phosphoribosyl-AMP cyclohydrolase / phosphoribosyl-ATP pyrophosphohydrolase (hisIE, K11755) or phosphoribosyl-ATP pyrophosphohydrolase / phosphoribosyl-AMP cyclohydrolase / histidinol dehydrogenase (HIS4, K14152)
(3) phosphoribosylformimino-5-aminoimidazole carboxamide ribotide isomerase (hisA, K01814) or phosphoribosyl isomerase A (priA, K24017)
(4) [complex of imidazole glycerol-phosphate synthase subunit HisH (hisH, K02501) + imidazole glycerol-phosphate synthase subunit HisF (hisF, K02500)] or imidazole glycerol-phosphate synthase (HIS7, K01663)
(5) [imidazoleglycerol-phosphate dehydratase (hisB, K01693), then histidinol-phosphate aminotransferase (hisC, K00817), then [histidinol-phosphatase (PHP family) (hisK, hisJ, K04486) or histidinol-phosphatase (hisN, K05602) or inositol-phosphate phosphatase / L-galactose 1-phosphate phosphatase / histidinol-phosphatase (IMPL2, K18649) or histidinol-phosphatase (K28842)]] or [imidazoleglycerol-phosphate dehydratase / histidinol-phosphatase (hisB, K01089), then histidinol-phosphate aminotransferase (hisC, K00817)]
(6) histidinol dehydrogenase (hisD, K00013) or phosphoribosyl-ATP pyrophosphohydrolase / phosphoribosyl-AMP cyclohydrolase / histidinol dehydrogenase (HIS4, K14152)

Logical definition:
(K00765-K02502) ((K01523 K01496),K11755,K14152) (K01814,K24017) (K02501+K02500,K01663) ((K01693 K00817 (K04486,K05602,K18649,K28842)),(K01089 K00817)) (K00013,K14152)

Organisms with the complete set:
  6814 genomes: Bacteria 6398, Fungi 169, Plants 157, Archaea 66, Other 18, Animals 3, Protists 3
  Including Saccharomyces cerevisiae (budding yeast), Arabidopsis thaliana (thale cress), Escherichia coli K-12 MG1655, Bacillus subtilis subsp. subtilis 168

The module described above: Histidine biosynthesis, PRPP => histidine
KEGG module M00026
Class: Pathway modules > Amino acid metabolism > Histidine metabolism

Pathways:
  Histidine metabolism (map00340)
  Metabolic pathways (map01100)
  Biosynthesis of secondary metabolites (map01110)
  Biosynthesis of amino acids (map01230)
